carbazole
Danio rerio, Comparative Toxicogenomics Database, MeSH C041514

Carbazole results in increased expression of mRNA:
- cyp1a (PMID 28186253)

Carbazole results in increased expression of protein:
- cyp1a (PMID 29094189)

Interactions in context:
- carbazole binds to and results in increased activity of AHR1A protein (PMID 28186253)
- carbazole binds to and results in increased activity of AHR1B protein (PMID 28186253)
- carbazole binds to and results in increased activity of AHR2 protein (PMID 28186253)

Effects on cell and tissue processes:
- [carbazole affects larval behavior] which affects chemosensory behavior (PMID 29094189)
- carbazole affects embryo development, in Embryo, Nonmammalian (PMID 29094189)
- carbazole affects larval behavior (PMID 29094189)
- [carbazole affects larval behavior] which affects optomotor response (PMID 29094189)
- carbazole affects larval development, in Body Regions (PMID 29094189)
- [carbazole affects larval development] which affects pericardium development, in Body Regions (PMID 29094189)
- carbazole affects regulation of embryonic development, in Embryo, Nonmammalian (PMID 28186253)
